MNXR140864: reaction in the MetaNetX namespace

Reaction: a reduced two electron carrier + (3Z)-4-hydroxy-2-oxohexenoate = (4E)-2-oxo-hex-4-enoate + Acceptor + H2O
Not balanced or not checked.
Compounds:
- a reduced two electron carrier (MNXM36; metacycM:Donor-H2), H4*, charge 0, SMILES [H][*]([H])([H])[H]
- (3Z)-4-hydroxy-2-oxohexenoate (MNXM9881; metacycM:CPD-9166), C6H7O4, charge -1, SMILES CC/C(O)=C/C(=O)C(=O)[O-]
- (4E)-2-oxo-hex-4-enoate (MNXM729048; metacycM:CPD-9165), C6H7O3, charge -1, SMILES CC/C=C/C(=O)C(=O)[O-]
- Acceptor (MNXM8975; keggC:C00028)
- H2O (WATER; mnx:WATER), H2O, charge 0, SMILES [H]O[H]
EC numbers: 4.2.1

The same reaction in each source database:
- MetaCyc RXN-8842: (4E)-2-oxo-hex-4-enoate + H2O + an oxidized electron carrier => (3Z)-4-hydroxy-2-oxohexenoate + a reduced two electron carrier
- ModelSEED rxn41525: H2O + Acceptor + 2-oxo-4-hexenoate = 2-oxo-4-hydroxyhexanoate + Donor-H2
